Regulator: tyrphostin AG 1478
Type: chemical
Organism: Homo sapiens
Identifier: CHEBI:75404

Targets:
- tyrphostin AG 1478 (chemical) down-regulates EGFR by chemical inhibition. Other